Pathway figure: Schematic illustration of overview of one-carbon metabolism pathway, linking to methylation reactions and nucleotide synthesis
Paper: One-carbon metabolism and breast cancer: an epidemiological perspective. Xinran Xu, et al. J Genet Genomics. ;36(4):203-214. PMC2694962, F1
Candidate Homo sapiens genes, from OCR of the figure and alias matching: MTRR, MTR, BHMT, RFC1, MTHFR

Caption: Schematic illustration of overview of one-carbon metabolism pathway, linking to methylation reactions and nucleotide synthesis. Hcy, homocysteine; SAM, S-adenosylmethionine; SAH, adenosylhomocysteine; THF, tetrahydrofolate; DHF, dihydrofolate; dUMP, deoxyuridine monophosphate and dUTP, deoxythymidine monophosphate.
